Caption: Proposed biosynthetic pathway from acetyl-CoA and malonyl-CoA building blocks to MPA. Ad, adenosyl; Enz, enzyme; PP, pyrophosphate; SAM, S-adenosyl methionine.
Paper: Molecular Basis for Mycophenolic Acid Biosynthesis in Penicillium brevicompactum. Torsten Bak Regueira, et al. Appl Environ Microbiol. 2011 May;77(9):3035-3043. PMC3126426, F1
Pathway figure: Proposed biosynthetic pathway from acetyl-CoA and malonyl-CoA building blocks to MPA
